2,3,4,5-tetrachlorobiphenyl
Homo sapiens, Comparative Toxicogenomics Database, MeSH C511766

2,3,4,5-tetrachlorobiphenyl results in increased activity of protein:
- NR1I3 (PMID 26231822)
